Drug: Birabresib (USAN/INN)
KEGG drug D10911

Properties:
Formula: C25H22ClN5O2S
Exact mass: 491.1183
Mol weight: 491.99

Efficacy:
Antineoplastic

Targets:
BRD2
BRD3
BRD4

Classification:
Target-based classification of drugs > Protein kinases > Serine/threonine kinases > Other > BRD2
Target-based classification of drugs > Protein kinases > Serine/threonine kinases > Other > BRD3
Target-based classification of drugs > Protein kinases > Serine/threonine kinases > Other > BRD4

Cross-references:
CAS: 202590-98-5
PubChem: 342581768
ChEBI: 191051
PDB-CCD: 6JE[PDBj]
